The Elizabeth River Story: A Case Study in Evolutionary Toxicology
The Elizabeth River Story: A Case Study in Evolutionary Toxicology. Richard T. Di Giulio, et al. J Toxicol Environ Health B Crit Rev. 2015 Aug 18;18(6):259-298. PMC4733656, FIGURE 5

The aryl hydrocarbon receptor (AHR) pathway. The pathway is activated by binding of the AHR to ligands that include dioxin-like chemicals (DLCs) and some polycyclic aromatic hydrocarbons (PAHs). This allows for dimerization with the AHR nuclear transporter (ARNT) that forms the transcriptionally active complex that binds to xenobiotic response elements (XRE) and thereby upregulates the transcription of a number of proteins including enzymes involved in biotransformation, indicated here, as well as the AHR repressor (AHRR) that provides negative feedback of the pathway. Hsp90, XAP2, and p23 are chaperone proteins; SRC-1 and p300 are examples of co-regulator proteins involved in transcription. © McGraw-Hill Education. Reproduced by permission of McGraw-Hill Education. Permission to reuse must be obtained from the rightsholder.

Possible Homo sapiens genes, matched automatically to the figure's text: AHR, EP300, NCOA1, CYP1B1, HSP90AA1, AHRR, ARNT
